MNXR145370: L-amino acid ligase (Thr-Phe)

Reaction: L-threonine (MNXM142) + ATP (MNXM3) + L-phenylalanine (MNXM741664) = ADP (MNXM40333) + Thr-Phe (MNXM732644) + phosphate (MNXM9)
Not balanced or not checked.
Compounds:
- L-threonine (MNXM142; chebi:57926), C4H9NO3, charge 0, SMILES C[C@@H](O)[C@H]([NH3+])C(=O)[O-]
- ATP (MNXM3; chebi:30616), C10H12N5O13P3, charge -4, SMILES NC1=NC=NC2=C1N=CN2[C@@H]1O[C@H](COP(=O)([O-])OP(=O)([O-])OP(=O)([O-])[O-])[C@@H](O)[C@H]1O
- L-phenylalanine (MNXM741664; chebi:58095), C9H11NO2, charge 0, SMILES [NH3+][C@@H](CC1=CC=CC=C1)C(=O)[O-]
- ADP (MNXM40333; chebi:456216), C10H12N5O10P2, charge -3, SMILES NC1=NC=NC2=C1N=CN2[C@@H]1O[C@H](COP(=O)([O-])OP(=O)([O-])[O-])[C@@H](O)[C@H]1O
- Thr-Phe (MNXM732644; seedM:cpd15638)
- phosphate (MNXM9; chebi:43474), HO4P, charge -2, SMILES [H]OP(=O)([O-])[O-]

The same reaction in each source database:
- ModelSEED rxn09916 (L-amino acid ligase (Thr-Phe); LAAL27): ATP + L-Phenylalanine + L-Threonine = ADP + Phosphate + H+ + Thr-Phe
